zdhhc15a, zinc finger, DHHC-type containing 15a (Danio rerio)

Lipid-related gene in the LIPID MAPS Proteome Database (LMP011878). Gene ID 449833. UniProt Q5XJ21.

Synonyms: zgc:103780
Catalytic Activity: Palmitoyl-CoA + [protein]-L-cysteine = [protein]-S-palmitoyl-L-cysteine + CoA.
Similarity: Belongs to the DHHC palmitoyltransferase family.
Similarity: Contains 1 DHHC-type zinc finger.
Similarity: Contains DHHC-type zinc finger.
GO function: protein-cysteine S-palmitoyltransferase activity (IEA); zinc ion binding (IEA)
GO component: integral component of membrane (IEA)
Domains: Zinc finger, DHHC-type, palmitoyltransferase